A KEGG ortholog group

## Reactions catalysed
Gallate <=> 1,2,3-Trihydroxybenzene + CO2 (R03247)

## Pathways
Aminobenzoate degradation (map00627)
Microbial metabolism in diverse environments (map01120)

The ortholog described above: gallate decarboxylase subunit B
KEGG ortholog K22959
Symbol: lpdB

## Cross-references
COG: COG0163

## References
Jimenez N et al. Uncovering the Lactobacillus plantarum WCFS1 gallate decarboxylase involved in tannin degradation. Appl Environ Microbiol 79:4253-63 (2013) PMID:23645198
